Organism: Thermus thermophilus (strain ATCC 27634 / DSM 579 / HB8)

Sub-pathway: L-methionine from S-methyl-5-thio-alpha-D-ribose 1-phosphate
Step 1 of 6: Methylthioribose-1-phosphate isomerase, gene mtnA (TTHA1072), UniProt Q5SJE2, EC 5.3.1.23
  5-(methylsulfanyl)-alpha-D-ribose 1-phosphate = 5-(methylsulfanyl)-D-ribulose 1-phosphate [RHEA:19989]
  Function: Catalyzes the interconversion of methylthioribose-1-phosphate (MTR-1-P) into methylthioribulose-1-phosphate (MTRu-1-P).
  Evidence for the pathway: by sequence model

Pathway: L-methionine biosynthesis via salvage pathway (amino-acid biosynthesis) in Thermus thermophilus (strain ATCC 27634 / DSM 579 / HB8).
